Tetrachloroethylene
Rattus norvegicus, Comparative Toxicogenomics Database, MeSH D013750

Tetrachloroethylene results in increased expression of protein:
- Cyp2b1, Cyp2b2 (PMID 7726643)
- Il4, Tnf (PMID 18006135)

Tetrachloroethylene results in decreased expression of protein:
- Gfap, Nefl (PMID 8372046)
- Alad (PMID 2124380)

Tetrachloroethylene results in increased expression of mRNA:
- Il4 (PMID 18721841)

Interactions in context:
- Tetrachloroethylene inhibits the reaction [Acetylcholine results in increased activity of [CHRNA3 protein binds to CHRNB2 protein]] (PMID 15885267)
- Tetrachloroethylene inhibits the reaction [Acetylcholine results in increased activity of [CHRNA4 protein binds to CHRNB2 protein]] (PMID 15885267)
- Tetrachloroethylene inhibits the reaction [Acetylcholine results in increased activity of CHRNA7 protein] (PMID 15885267)
- CYP2E1 protein results in increased susceptibility to Tetrachloroethylene (PMID 17433522)

Effects on cell and tissue processes:
- Tetrachloroethylene results in increased NADPH-hemoprotein reductase activity, in Liver (PMID 2124380)
- Tetrachloroethylene results in increased NADPH-hemoprotein reductase activity, in Kidney (PMID 2124380)
- Tetrachloroethylene results in increased transaminase activity, in Serum (PMID 2124380)
